TCEA1 (transcription elongation factor A (SII), 1)
Signalling relations curated in SPIKE. Organism: Homo sapiens.

- Upstream: ATM regulates (effect not stated) TCEA1 by phosphorylation [Matsuoka 2007, PMID 17525332]